SNRPF (small nuclear ribonucleoprotein polypeptide F)
Signalling relations curated in SPIKE. Organism: Homo sapiens.

Member of: snRNP Sm core complex (complex); U7 snRNP-specific Sm core complex (complex)
Interacts with: PHLDA3 (Y2H) [PMID 17145710]; CD2BP2 (Y2H) [PMID 17145710, 17353931]; SNRPD2 (Y2H) [PMID 9417867]; UQCRC1 (Y2H) [PMID 17145710, 17353931]; SF3A2 [PMID 17332742]; SNRPE (Y2H) [PMID 9417867]; KPNA6 (IP) [PMID 16713569]; OGG1 (Y2H) [PMID 17145710, 17353931]; MAP3K1 (Y2H) [PMID 14743216, 17145710]; PSMA3 (IP) [PMID 16169070, 16713569]; KPNA5 (IP) [PMID 16713569]